Reaction: a 1-(1-alkenyl)-sn-glycero-3-phosphocholine (MNXM730074) + Carboxylic acid (MNXM739620) = Plasmenylcholine (MNXM730344) + H2O (WATER)
Not balanced or not checked.
Compounds:
- a 1-(1-alkenyl)-sn-glycero-3-phosphocholine (MNXM730074; metacycM:CPD-563), C10H21NO6P*, charge 0, SMILES [*]/C=C/OC[C@@H](O)COP(=O)([O-])OCC[N+](C)(C)C
- Carboxylic acid (MNXM739620; seedM:cpd00049), CHO2*, charge 0, SMILES [*]C(=O)O[H]
- Plasmenylcholine (MNXM730344; keggC:C00958), C11H21NO7P*2, charge 1, SMILES [*]/C=C\OCC(COP(=O)(O)OCC[N+](C)(C)C)OC([*])=O
- H2O (WATER; mnx:WATER), H2O, charge 0, SMILES [H]O[H]

The same reaction in each source database:
- ModelSEED: H2O + Plasmenylcholine = Carboxylic acid + H+ + 1-Alkenylglycerophosphocholine

Names: Plasmenylcholine 2-acylhydrolase; R03107; phospholipase A2
EC numbers: 3.1.1.4 (phospholipase A2)
Source identifiers: ModelSEED rxn11977
MetaNetX MNXR148010
